Pathways linking dysbiosis, increased intestinal and oral permeability, bacterial translocation, and cardiometabolic diseases
Live tissue microbiota and bacterial translocation: mechanisms and translational perspectives in cardiometabolic diseases. Matthieu Minty, et al. Rev Endocr Metab Disord. 2026 Feb 27;27(2). PMC13167896, F3

Schematic representation of the pathways linking dysbiosis, increased intestinal and oral permeability, bacterial translocation, and cardiometabolic diseases. 1 Various factors including lifestyle, stress, and poor nutrition contribute to microbiota dysbiosis across multiple mucosal and epithelial compartments, characterized by an overrepresentation of anaerobic Gram-negative bacteria. 2 Dysbiosis of the oral, pulmonary, cutaneous and intestinal microbiota, with disease-specific bacterial signatures may predispose to epithelial barrier dysfunction. 3 Dysbiosis promotes increased mucosal permeability through disruption of tight and adherens junctions (e.g., occludin, claudin, JAM, E-cadherin, VE-cadherin), facilitating the passage of microbial material. 4 Translocation of live bacteria (4’ direct pathway) and bacterial components (4’’ indirect pathway), such as lipopolysaccharide (LPS), fimbriae or gingipains, into the bloodstream leads to systemic exposure to microbial signals, referred to as metabolic endotoxemia. 5 Translocated bacteria and bacterial-derived products induce local endothelial inflammation, characterized by junctional disruption and increased permeability of the vascular barrier. 6 This vascular dysfunction favors the passage of microbial elements into peripheral tissues, triggering chronic systemic low-grade inflammation. 7 Persistent immune activation contributes to cardiometabolic inflammation in key target organs such as the liver and the heart, thereby promoting the development of cardiometabolic diseases. Potential therapeutic interventions targeting these mechanisms include the use of prebiotics/probiotics, oral or fecal microbiota transplantation, vitamin D supplementation, gluten exclusion, and pharmacological inhibition of TMAO (Trimethylamine-N-oxide) synthesis
